Reaction: ursocholate [side 1] + 2 Na(+) [side 1] = ursocholate [side 2] + 2 Na(+) [side 2]
Mass and charge balanced. Transport between compartments.
Compounds:
- ursocholate (MNXM10417; chebi:137880), C24H39O5, charge -1, SMILES C[C@H](CCC(=O)[O-])[C@H]1CC[C@H]2[C@@H]3[C@@H](O)C[C@@H]4C[C@H](O)CC[C@]4(C)[C@H]3C[C@H](O)[C@]12C
- Na(+) (MNXM27; chebi:29101), Na, charge 1, SMILES [Na+]

The same reaction in each source database:
- BiGG: 2 Sodium [cytosol] + Ursocholic acid; 3alpha,7beta,12alpha-Trihydroxy-5beta-cholan-24-oic acid; 3alpha,7beta,12alpha-Trihydroxy-5beta-cholanic acid; 7beta-Hydroxyisocholic acid; 7-Epicholic acid [cytosol] = 2 Sodium [extracellular] + Ursocholic acid; 3alpha,7beta,12alpha-Trihydroxy-5beta-cholan-24-oic acid; 3alpha,7beta,12alpha-Trihydroxy-5beta-cholanic acid; 7beta-Hydroxyisocholic acid; 7-Epicholic acid [extracellular]
- VMH: 2 Sodium [extracellular] + Ursocholate [extracellular] => 2 Sodium [cytosol] + Ursocholate [cytosol]

Names: Ursocholic acid transport via sodium cotransport

Source identifiers: BiGG UCHOLt2, VMH UCHOLt2
MetaNetX MNXR163172
